# GDP-D-glucose phosphorylase
KEGG ortholog K15630
Symbol: VTC2
EC: 2.7.7.78

Functional classification
KEGG Orthology (KO) > Not Included in Pathway or Brite > Unclassified: metabolism > Enzymes with EC numbers
Enzymes > 2. Transferases > 2.7  Transferring phosphorus-containing groups > 2.7.7  Nucleotidyltransferases > 2.7.7.78  GDP-D-glucose phosphorylase

Genes in model organisms
Homo sapiens (human): GDPGP1
Mus musculus (house mouse): Gdpgp1
Caenorhabditis elegans (nematode): mcp-1
Rattus norvegicus (rat): Gdpgp1
Danio rerio (zebrafish): gdpgp1

Cross-references
GO: 0080048

References
Adler LN et al. A novel GDP-D-glucose phosphorylase involved in quality control of the nucleoside diphosphate sugar pool in Caenorhabditis elegans and mammals. J Biol Chem 286:21511-23 (2011) doi:10.1074/jbc.M111.238774
